Pathway figure: B Cell Receptor Signaling Pathway, KEGG
Paper: Epigenetic Modifications of White Blood Cell DNA Caused by Transient Fetal Infection with Bovine Viral Diarrhea Virus. Hana Van Campen, et al. Viruses. 2024 May;16(5). PMC11125956, F13
Candidate Homo sapiens genes, from OCR of the figure and alias matching: CD22, CD72, SYK, BCR, LYN, BTK, BLK, BANK1, BLNK, GRB2, RASGRP3, BCL10, CD81, CD19, GC

Caption: B Cell Receptor Signaling Pathway, KEGG. Differentially methylated genes are marked with red stars, hypermethylated/downregulated genes are indicated by green arrows, and hypomethylated/upregulated genes are indicated by red arrows
